Regulator: DLG1
Type: protein
Organism: Homo sapiens
Identifier: Q12959
Protein name: MAGUK scaffold protein DLG1

Targets:
1. DLG1 up-regulates the activity of p38 (protein family) by binding. PMID 17187070
2. DLG1 is a component of Scribble_complex_DLG1-LLGL1_variant (complex). PMID 23397623
3. DLG1 up-regulates the activity of ZAP70 by phosphorylation at Tyr493. PMID 34960191